Organism: Homo sapiens
Source: CORUM
Cell line: HEK293 cells
Purification: fluorescent resonance energy transfer
Reference: PMID 29180446

Subunits (3):
- IL1RAP (interleukin 1 receptor accessory protein): Interleukin-1 receptor accessory protein
- IL36A (interleukin 36 alpha): Interleukin-36 alpha
- IL36R (interleukin 36 receptor): Interleukin-1 receptor-like 2

Complex: IL-36 receptor-IL-36A complex
The cytokine IL-36 is a member of IL-1 family. IL-36R agonist (IL-36alpha, IL-36beta, or IL-36gamma) forms a binary complex with IL-36R (IL1RL2), which then recruits IL-1RAcP to the complex (PMID: 29180446).
Synonyms: IL1RAP-IL1RL2-IL36A complex; IL-36alpha-IL-1RAcP-IL-36R complex
Functions: immune response; cytokine-mediated signaling pathway; response to cytokine; regulation of inflammatory response; positive regulation of NF-kappaB transcription factor activity
Disease: The IL-36 induced signaling pathway has been implicated in inflammatory diseases (PMID: 33463541).
Drugs: Spesolimab (BI 655130; MAB92) is a humanized, recombinant IgG1 antibody which binds to interleukin-36 receptor (IL1RL2) to block IL-36 ligand (alpha (IL36A), beta (IL36B) and gamma (IL36G))-mediated signaling and inflammatory cytokine production in primary human keratinocytes and dermal fibroblasts. Spesolimab (BI 655130; MAB92) is highly specific towards human IL1RL2 and does not cross react to murine IL-36R (28726542; 35679693). Binding of anakinra to IL1RAP is only indirect.
